Reaction catalysed:
- L-histidine = trans-urocanate + NH4(+)
Rhea reactions: L-histidine = trans-urocanate + NH4(+) (RHEA:21232)
Cofactors recorded on its proteins: Zn(2+) (1), Fe(3+) (1)
Pathways recorded on its proteins:
- Amino-acid degradation; L-histidine degradation into L-glutamate; N-formimidoyl-L-glutamate from L-histidine (202)

Swiss-Prot proteins (201 in 199 organisms):
- Acidiphilium cryptum (strain JF-5): hutH (A5FZB9)
- Agrobacterium fabrum (strain C58 / ATCC 33970) (Agrobacterium tumefaciens (strain C58)): hutH (Q8U8Z7)
- Aliivibrio fischeri (strain ATCC 700601 / ES114) (Vibrio fischeri): hutH (Q5E0C6)
- Aliivibrio fischeri (strain MJ11) (Vibrio fischeri): hutH (B5ETN1)
- Alkaliphilus metalliredigens (strain QYMF): hutH (A6TSX0)
- Alkaliphilus oremlandii (strain OhILAs) (Clostridium oremlandii (strain OhILAs)): hutH (A8MF64)
- Allostigmatella aurantiaca (Stigmatella aurantiaca): hutH (Q93TX3)
- Anaeromyxobacter dehalogenans (strain 2CP-C): hutH (Q2IIV4)
- Anaeromyxobacter dehalogenans (strain ATCC BAA-258 / DSM 21875 / 2CP-1): hutH (B8J950)
- Anaeromyxobacter sp. (strain K): hutH (B4UC43)
- Aromatoleum aromaticum (strain DSM 19018 / LMG 30748 / EbN1) (Azoarcus sp. (strain EbN1)): hutH (Q5NZX8)
- Bacillus anthracis: hutH (Q81Y45)
- Bacillus anthracis (strain A0248): hutH (C3P4M2)
- Bacillus anthracis (strain CDC 684 / NRRL 3495): hutH (C3L982)
- Bacillus cereus (strain 03BB102): hutH (C1EN93)
- Bacillus cereus (strain AH187): hutH (B7HKJ1)
- Bacillus cereus (strain AH820): hutH (B7JI80)
- Bacillus cereus (strain ATCC 10987 / NRS 248): hutH (Q733H8)
- Bacillus cereus (strain ATCC 14579 / DSM 31 / CCUG 7414 / JCM 2152 / NBRC 15305 / NCIMB 9373 / NCTC 2599 / NRRL B-3711): hutH (Q81AC6)
- Bacillus cereus (strain B4264): hutH (B7HCD0)
- Bacillus cereus (strain G9842): hutH (B7ISJ2)
- Bacillus cereus (strain Q1): hutH (B9IUH0)
- Bacillus cereus (strain ZK / E33L): hutH (Q637H8)
- Bacillus cytotoxicus (strain DSM 22905 / CIP 110041 / 391-98 / NVH 391-98): hutH (A7GR00)
- Bacillus mycoides (strain KBAB4) (Bacillus weihenstephanensis): hutH (A9VPT8)
- Bacillus subtilis (strain 168): hutH (P10944)
- Bacillus thuringiensis (strain Al Hakam): hutH (A0RH39)
- Bacillus thuringiensis subsp. konkukian (strain 97-27): hutH (Q6HFE9)
- Bacillus velezensis (strain DSM 23117 / BGSC 10A6 / LMG 26770 / FZB42) (Bacillus amyloliquefaciens subsp. plantarum): hutH (A7ZAE4)
- Bartonella henselae (strain ATCC 49882 / DSM 28221 / CCUG 30454 / Houston 1) (Rochalimaea henselae): hutH (Q6G3U8)
- Bartonella quintana (strain Toulouse) (Rochalimaea quintana): hutH (Q6FZP9)
- Bartonella tribocorum (strain DSM 28219 / CCUG 45778 / CIP 105476 / IBS 506): hutH (A9IVW5)
- Bos taurus (Bovine): HAL (A7YWP4)
- Bradyrhizobium diazoefficiens (strain JCM 10833 / BCRC 13528 / IAM 13628 / NBRC 14792 / USDA 110): hutH (Q89GV3)
- Bradyrhizobium sp. (strain BTAi1 / ATCC BAA-1182): hutH (A5EQB7)
- Bradyrhizobium sp. (strain ORS 278): hutH (A4YNK7)
- Brucella abortus (strain 2308): hutH (Q2YIL6)
- Brucella abortus (strain S19): hutH (B2SD96)
- Brucella abortus biovar 1 (strain 9-941): hutH (Q579E8)
- Brucella anthropi (strain ATCC 49188 / DSM 6882 / CCUG 24695 / JCM 21032 / LMG 3331 / NBRC 15819 / NCTC 12168 / Alc 37) (Ochrobactrum anthropi): hutH (A6WYU8)
- Brucella canis (strain ATCC 23365 / NCTC 10854 / RM-666): hutH (A9MCL0)
- Brucella melitensis biotype 1 (strain ATCC 23456 / CCUG 17765 / NCTC 10094 / 16M): hutIH (Q8YD09)
- Brucella ovis (strain ATCC 25840 / 63/290 / NCTC 10512): hutH (A5VVJ6)
- Brucella suis (strain ATCC 23445 / NCTC 10510): hutH (A9WVU3)
- Brucella suis biovar 1 (strain 1330): hutH (Q8FVB4)
- Burkholderia ambifaria (strain ATCC BAA-244 / DSM 16087 / CCUG 44356 / LMG 19182 / AMMD) (Burkholderia cepacia (strain AMMD)): hutH (Q0BDK6)
- Burkholderia ambifaria (strain MC40-6): hutH (B1YT80)
- Burkholderia cenocepacia (strain ATCC BAA-245 / DSM 16553 / LMG 16656 / NCTC 13227 / J2315 / CF5610) (Burkholderia cepacia (strain J2315)): hutH (B4EDX5)
- Burkholderia cenocepacia (strain HI2424): hutH (A0K8U6)
- Burkholderia lata (strain ATCC 17760 / DSM 23089 / LMG 22485 / NCIMB 9086 / R18194 / 383): hutH (Q39EP0)
- Burkholderia mallei (strain ATCC 23344): hutH (Q62LJ6)
- Burkholderia mallei (strain NCTC 10229): hutH (A2SA96)
- Burkholderia mallei (strain NCTC 10247): hutH (A3MLT7)
- Burkholderia multivorans (strain ATCC 17616 / 249): hutH (A9AGP7)
- Burkholderia orbicola (strain AU 1054): hutH (Q1BHY5)
- Burkholderia orbicola (strain MC0-3): hutH (B1JV50)
- Burkholderia pseudomallei (strain 1106a): hutH (A3NXA3)
- Burkholderia pseudomallei (strain 668): hutH (A3NBH0)
- Burkholderia pseudomallei (strain K96243): hutH (Q63SH6)
- Burkholderia vietnamiensis (strain G4 / LMG 22486) (Burkholderia cepacia (strain R1808)): hutH (A4JG46)
- Caenorhabditis elegans: haly-1 (Q20502)
- Caldanaerobacter subterraneus subsp. tengcongensis (strain DSM 15242 / JCM 11007 / NBRC 100824 / MB4) (Thermoanaerobacter tengcongensis): hutH (Q8RBH4)
- Caulobacter sp. (strain K31): hutH (B0SYU6)
- Caulobacter vibrioides (strain ATCC 19089 / CIP 103742 / CB 15) (Caulobacter crescentus): hutH (P58082)
- Caulobacter vibrioides (strain NA1000 / CB15N) (Caulobacter crescentus): hutH (B8H2S1)
- Cereibacter sphaeroides (strain ATCC 17023 / DSM 158 / JCM 6121 / CCUG 31486 / LMG 2827 / NBRC 12203 / NCIMB 8253 / ATH 2.4.1.) (Rhodobacter sphaeroides): hutH (Q3J289)
- Cereibacter sphaeroides (strain ATCC 17029 / ATH 2.4.9) (Rhodobacter sphaeroides): hutH (A3PK23)
- Cereibacter sphaeroides (strain KD131 / KCTC 12085) (Rhodobacter sphaeroides): hutH (B9KSW6)
- Chelativorans sp. (strain BNC1): hutH (Q11E18)
- Chloroflexus aurantiacus (strain ATCC 29364 / DSM 637 / Y-400-fl): hutH (B9LLY0)
- Chloroflexus aurantiacus (strain ATCC 29366 / DSM 635 / J-10-fl): hutH (A9WHT8)
- Chromobacterium violaceum (strain ATCC 12472 / DSM 30191 / JCM 1249 / CCUG 213 / NBRC 12614 / NCIMB 9131 / NCTC 9757 / MK): hutH (Q7P188)
- Citrobacter koseri (strain ATCC BAA-895 / CDC 4225-83 / SGSC4696): hutH (A8AJ15)
- Clostridium tetani (strain Massachusetts / E88): hutH (Q891Q1)
- Deinococcus deserti (strain DSM 17065 / CIP 109153 / LMG 22923 / VCD115): hutH (C1CWB4)
- Deinococcus radiodurans (strain ATCC 13939 / DSM 20539 / JCM 16871 / CCUG 27074 / LMG 4051 / NBRC 15346 / NCIMB 9279 / VKM B-1422 / R1): hutH (Q9RZ06)
- Desulfotalea psychrophila (strain LSv54 / DSM 12343): hutH (Q6AKP3)
- Dictyostelium discoideum (Social amoeba): DDB_G0273787 (Q556V9), hal (Q54JI7)
- Enterobacter sp. (strain 638): hutH (A4W8B5)
- Fusobacterium nucleatum subsp. nucleatum (strain ATCC 25586 / DSM 15643 / BCRC 10681 / CIP 101130 / JCM 8532 / KCTC 2640 / LMG 13131 / VPI 4355): hutH1 (Q8RFC2), hutH2 (Q8RDU4)
- Geobacillus kaustophilus (strain HTA426): hutH (Q5L310)
- Geobacillus sp. (strain WCH70): hutH (C5D4K1)
- Geobacillus thermodenitrificans (strain NG80-2): hutH (A4IK90)
- Gillisella ampelina (strain ATCC BAA-846 / DSM 112012 / S4) (Agrobacterium vitis): hutH (B9K288)
- Gloeobacter violaceus (strain ATCC 29082 / PCC 7421): hutH (Q7NCB3)
- Gluconacetobacter diazotrophicus (strain ATCC 49037 / DSM 5601 / CCUG 37298 / CIP 103539 / LMG 7603 / PAl5): hutH (A9H863)
- Gluconobacter oxydans (strain 621H) (Gluconobacter suboxydans): hutH (Q5FRR8)
- Halalkalibacterium halodurans (strain ATCC BAA-125 / DSM 18197 / FERM 7344 / JCM 9153 / C-125) (Bacillus halodurans): hutH (Q9KBE6)
- Halobacterium salinarum (strain ATCC 29341 / DSM 671 / R1): hutH (B0R544)
- Halobacterium salinarum (strain ATCC 700922 / JCM 11081 / NRC-1) (Halobacterium halobium): hutH (Q9HQD5)
- Homo sapiens (Human): HAL (P42357)
- Hyphomonas neptunium (strain ATCC 15444): hutH (Q0BZK2)
- Idiomarina loihiensis (strain ATCC BAA-735 / DSM 15497 / L2-TR): hutH (Q5QV30)
- Klebsiella pneumoniae subsp. pneumoniae (strain ATCC 700721 / MGH 78578): hutH (A6T6L1)
- Klebsiella variicola (strain 342) (Klebsiella pneumoniae): hutH (B5XZ79)
- Koribacter versatilis (strain Ellin345): hutH (Q1IRT8)
- Legionella pneumophila (strain Corby): hutH (A5IBM2)
- Legionella pneumophila (strain Lens): hutH (Q5WWW8)
- Legionella pneumophila (strain Paris): hutH (Q5X5I5)
- Legionella pneumophila subsp. pneumophila (strain Philadelphia 1 / ATCC 33152 / DSM 7513): hutH (Q5ZVR0)
- Macrococcoides caseolyticum (strain JCSC5402) (Macrococcus caseolyticus): hutH (B9E7E0)
- Maricaulis maris (strain MCS10) (Caulobacter maris): hutH (Q0AP92)
- Mesorhizobium japonicum (strain LMG 29417 / CECT 9101 / MAFF 303099) (Mesorhizobium loti (strain MAFF 303099)): hutH (Q983I0)
- Methylobacterium nodulans (strain LMG 21967 / CNCM I-2342 / ORS 2060): hutH (B8II08)
- Methylobacterium sp. (strain 4-46): hutH (B0UQ15)
- Mus musculus (Mouse): Hal (P35492)
- Myxococcus xanthus (strain DK1622): hutH (Q1D6R1)
- Natranaerobius thermophilus (strain ATCC BAA-1301 / DSM 18059 / JW/NM-WN-LF): hutH (B2A3D9)
- Paraburkholderia phytofirmans (strain DSM 17436 / LMG 22146 / PsJN) (Burkholderia phytofirmans): hutH (B2T2Y2)
- Paracidovorax citrulli (strain AAC00-1) (Acidovorax citrulli): hutH (A1TRE4)
- Paracoccus denitrificans (strain Pd 1222): hutH (A1AZX9)
- Phenylobacterium zucineum (strain HLK1): hutH (B4RED8)
- Photobacterium profundum (strain SS9): hutH (Q6LQ56)
- Photorhabdus laumondii subsp. laumondii (strain DSM 15139 / CIP 105565 / TT01) (Photorhabdus luminescens subsp. laumondii): hutH (Q7N296)
- Pseudoalteromonas atlantica (strain T6c / ATCC BAA-1087): hutH (Q15X40)
- Pseudomonas aeruginosa (strain ATCC 15692 / DSM 22644 / CIP 104116 / JCM 14847 / LMG 12228 / 1C / PRS 101 / PAO1): hutH (Q9HU85)
- Pseudomonas aeruginosa (strain LESB58): hutH (B7V3J1)
- Pseudomonas aeruginosa (strain UCBPP-PA14): hutH (Q02ER8)
- Pseudomonas fluorescens (strain Pf0-1): hutH (Q3KJE6)
- Pseudomonas fluorescens (strain SBW25): hutH (Q8VMR3)
- Pseudomonas putida (Arthrobacter siderocapsulatus): hutH (P21310)
- Pseudomonas putida (strain ATCC 47054 / DSM 6125 / CFBP 8728 / NCIMB 11950 / KT2440): hutH (Q88CZ7)
- Pseudomonas syringae pv. tomato (strain ATCC BAA-871 / DC3000): hutH (Q87UM1)
- Psychrobacter cryohalolentis (strain ATCC BAA-1226 / DSM 17306 / VKM B-2378 / K5): hutH (Q1Q9E4)
- Psychrobacter sp. (strain PRwf-1): hutH (A5WDR1)
- Psychromonas ingrahamii (strain DSM 17664 / CCUG 51855 / 37): hutH (A1STQ3)
- Ralstonia nicotianae (strain ATCC BAA-1114 / GMI1000) (Ralstonia solanacearum): hutH (Q8XW29)
- Rattus norvegicus (Rat): Hal (P21213)
- Rhizobium meliloti (strain 1021) (Ensifer meliloti) (Sinorhizobium meliloti): hutH (O31197)
- Rhizobium rhizogenes (Agrobacterium rhizogenes): hutH (Q9KWE4)
- Rhizobium rhizogenes (strain K84 / ATCC BAA-868) (Agrobacterium radiobacter): hutH (B9JDC0)
- Rhodospirillum centenum (strain ATCC 51521 / SW): hutH (B6IWC6)
- Rhodospirillum rubrum (strain ATCC 11170 / ATH 1.1.1 / DSM 467 / LMG 4362 / NCIMB 8255 / S1): hutH (Q2RUU3)
- Roseobacter denitrificans (strain ATCC 33942 / OCh 114) (Erythrobacter sp. (strain OCh 114)) (Roseobacter denitrificans): hutH (Q162E2)
- Ruegeria pomeroyi (strain ATCC 700808 / DSM 15171 / DSS-3) (Silicibacter pomeroyi): hutH (Q5LRD8)
- Salmonella agona (strain SL483): hutH (B5F069)
- Salmonella arizonae (strain ATCC BAA-731 / CDC346-86 / RSK2980): hutH (A9MJE9)
- Salmonella choleraesuis (strain SC-B67): hutH (Q57RG6)
- Salmonella dublin (strain CT_02021853): hutH (B5FP58)
- Salmonella enteritidis PT4 (strain P125109): hutH (B5QX62)
- Salmonella gallinarum (strain 287/91 / NCTC 13346): hutH (B5R758)
- Salmonella heidelberg (strain SL476): hutH (B4TC45)
- Salmonella newport (strain SL254): hutH (B4SZJ4)
- Salmonella paratyphi A (strain AKU_12601): hutH (B5BC34)
- Salmonella paratyphi A (strain ATCC 9150 / SARB42): hutH (Q5PG61)
- Salmonella paratyphi B (strain ATCC BAA-1250 / SPB7): hutH (A9MTJ1)
- Salmonella paratyphi C (strain RKS4594): hutH (C0PWX9)
- Salmonella schwarzengrund (strain CVM19633): hutH (B4TQT6)
- Salmonella typhi: hutH (Q8Z896)
- Salmonella typhimurium (strain LT2 / SGSC1412 / ATCC 700720): hutH (Q8ZQQ9)
- Shewanella oneidensis (strain ATCC 700550 / JCM 31522 / CIP 106686 / LMG 19005 / NCIMB 14063 / MR-1): hutH (Q8EKJ4)
- Shewanella pealeana (strain ATCC 700345 / ANG-SQ1): hutH (A8HA91)
- Shewanella piezotolerans (strain WP3 / JCM 13877): hutH (B8CGY5)
- Shewanella sediminis (strain HAW-EB3): hutH (A8G1S5)
- Shewanella woodyi (strain ATCC 51908 / MS32): hutH (B1KP55)
- Shouchella clausii (strain KSM-K16) (Alkalihalobacillus clausii): hutH (Q5WAZ6)
- Sorangium cellulosum (strain So ce56) (Polyangium cellulosum (strain So ce56)): hutH (A9GFW6)
- Sphingopyxis alaskensis (strain DSM 13593 / LMG 18877 / RB2256) (Sphingomonas alaskensis): hutH (Q1GSH0)
- Staphylococcus aureus (strain COL): hutH (Q5HJY8)
- Staphylococcus aureus (strain JH1): hutH (A6TXF8)
- Staphylococcus aureus (strain JH9): hutH (A5INP9)
- Staphylococcus aureus (strain MRSA252): hutH (Q6GKT7)
- Staphylococcus aureus (strain MSSA476): hutH (Q6GD82)
- Staphylococcus aureus (strain MW2): hutH (Q8NYY3)
- Staphylococcus aureus (strain Mu50 / ATCC 700699): hutH (P64415)
- Staphylococcus aureus (strain N315): hutH (P64416)
- Staphylococcus aureus (strain NCTC 8325 / PS 47): hutH (Q2G2P7)
- Staphylococcus aureus (strain Newman): hutH (A6QD47)
- Staphylococcus aureus (strain USA300 / TCH1516): hutH (A8YYT1)
- Staphylococcus aureus (strain USA300): hutH (Q2FKP8)
- Staphylococcus aureus (strain bovine RF122 / ET3-1): hutH (Q2YUR3)
- Staphylococcus saprophyticus subsp. saprophyticus (strain ATCC 15305 / DSM 20229 / NCIMB 8711 / NCTC 7292 / S-41): hutH (Q4A173)
- Streptococcus gordonii (strain Challis / ATCC 35105 / BCRC 15272 / CH1 / DL1 / V288): hutH (A8AZ70)
- Streptococcus pyogenes serotype M1: hutH (P58083)
- Streptococcus pyogenes serotype M18 (strain MGAS8232): hutH (Q8NZ46)
- Streptococcus pyogenes serotype M3 (strain ATCC BAA-595 / MGAS315): hutH (P0DB74)
- Streptococcus pyogenes serotype M3 (strain SSI-1): hutH (P0DB75)
- Streptococcus pyogenes serotype M49 (strain NZ131): hutH (B5XIY2)
- Streptococcus pyogenes serotype M5 (strain Manfredo): hutH (A2RGS5)
- Streptococcus pyogenes serotype M6 (strain ATCC BAA-946 / MGAS10394): hutH (Q5X9K4)
- Streptococcus sanguinis (strain SK36): hutH (A3CL24)
- Streptomyces avermitilis (strain ATCC 31267 / DSM 46492 / JCM 5070 / NBRC 14893 / NCIMB 12804 / NRRL 8165 / MA-4680): hutH (Q82I33)
- Streptomyces coelicolor (strain ATCC BAA-471 / A3(2) / M145): hutH (Q9EWW1)
- Streptomyces griseus: hutH (P24221)
- Symbiobacterium thermophilum (strain DSM 24528 / JCM 14929 / IAM 14863 / T): hutH (Q67JH4)
- Thermoplasma acidophilum (strain ATCC 25905 / DSM 1728 / JCM 9062 / NBRC 15155 / AMRC-C165): hutH (Q9HLI6)
- Thermoplasma volcanium (strain ATCC 51530 / DSM 4299 / JCM 9571 / NBRC 15438 / GSS1): hutH (Q978N8)
- Treponema denticola (strain ATCC 35405 / DSM 14222 / CIP 103919 / JCM 8153 / KCTC 15104): hutH (Q73Q56)
- Vibrio cholerae serotype O1 (strain ATCC 39315 / El Tor Inaba N16961): hutH (Q9KSQ4)
- Vibrio parahaemolyticus serotype O3:K6 (strain RIMD 2210633): hutH (Q87Q77)
- Vibrio vulnificus (strain CMCP6): hutH (Q8DA21)
- Vibrio vulnificus (strain YJ016): hutH (Q7MK58)
- Xanthomonas campestris pv. campestris (strain 8004): hutH (Q4UTB9)
- Xanthomonas campestris pv. campestris (strain ATCC 33913 / DSM 3586 / NCPPB 528 / LMG 568 / P 25): hutH (Q8PAA7)
- Xanthomonas campestris pv. campestris (strain B100): hutH (B0RUX3)
- Xanthomonas citri pv. citri (strain 306): hutH (Q8PLZ8)
- Yersinia enterocolitica serotype O:8 / biotype 1B (strain NCTC 13174 / 8081): hutH (A1JSW6)
- Yersinia pestis: hutH (Q8ZA10)
- Yersinia pseudotuberculosis serotype I (strain IP32953): hutH (Q664B8)

This is EC 4.3.1.3, histidine ammonia-lyase.
Other names: histidase; histidinase; histidine alpha-deaminase
Class: Lyases (EC 4.-.-.-) > Carbon-nitrogen lyases (EC 4.3.-.-) > Ammonia-lyases (EC 4.3.1.-)
Comments:
- Member of the aromatic amino acid lyase family, other members of which are EC 4.3.1.23, EC 4.3.1.24 and EC 4.3.1.25.
- Catalyzes the first step in the degradation of histidine and the product, urocanic acid, is further metabolized to glutamate.
